Plaat1 (MGI:MGI:1351473)
Organism: Mus musculus
Type: Gene Ontology causal activity model

Annotated activities:
- Plaat1 has glycerophospholipase activity [PMID 22134920]
- Plaat1 acts causally upstream of or within regulation of cell growth [PMID 10542256]
- Plaat1 acts causally upstream of or within peroxisome organization [PMID 22134920]
- Plaat1 acts causally upstream of or within Ras protein signal transduction [PMID 10542256]
- Plaat1 acts causally upstream of or within ether lipid metabolic process [PMID 22134920]
Other statements:
- Plaat1 (located in cytoplasm) [PMID 10542256]
- Plaat1 (located in nuclear envelope lumen) [PMID 10542256]
- Plaat1 (located in peroxisome) [PMID 22134920]